# C1b-C8x:*-*:C2b+C5a-C8x+C8y; C5a-C8y:*-*:C1b+C6a+O5a-C8x+C8y+O1a; C6a-C8y:O6a+*-*+C8y:C2b+O6a-C8x+O1a; C6a-C8y:O6a+*-*+C8y:C5a+O6a-C8y+O1a
KEGG reaction class RC00889 (atom-type changes at the reaction centre, the different atoms and the matched atoms)

## Substrate-product pairs
* 1,2,3-Trihydroxybenzene / gamma-Oxalocrotonate

## Reactions
* 1,2,3-Trihydroxybenzene + Oxygen <=> gamma-Oxalocrotonate (R03246)
